Reaction: Phytyl diphosphate + Chlorophyllide a <-> Diphosphate + Mg2+ + Bacterio-pheophytins (SABIO-RK)